References for The Bionic Ion Pair Receptor Nanochannel (BIPR-NC) Family (TC 1.D.219)
============================================================

Li, G., Y. Wang, H. Luan, Y. Sun, Y. Qu, Z. Lu, and H. Li. (2023). Highly Selective Transport and Enrichment of Lithium Ions through Bionic Ion Pair Receptor Nanochannels. ACS Appl Mater Interfaces. [Epub: Ahead of Print]